Organism: Homo sapiens

Regulation collected from pathway and interaction resources:
1. Signalling regulators without a cited paper, each activates [this gene product]: CD274, PDCD1LG2 [KEGG]
2. ESR1 (Estrogen receptor) induces transcription of [this gene product] [DoRothEA-A, HTRI, HTRIdb, PAZAR, DoRothEA confidence A; PMID 20034404]
3. Binding partners, no direction known: CEP72 [HPRD, SPIKE; PMID 16189514, 17145710]; DUT [HPRD, SPIKE; PMID 16189514]; PTPN6 [HPRD, KEGG; PMID 11160222]; RNF31 [ELM, HINT; PMID 27545878, 27591049]; TRAF2 [HPRD, SPIKE; PMID 16189514, 16713569]

Intercellular roles and location: intracellular, transmembrane

Target: SPATA2
Identifier: Q9UM82
Protein name: Spermatogenesis-associated protein 2